EC 4.2.1.84, nitrile hydratase (SABIO-RK enzyme)
Other names: nitrilase (ambiguous); aliphatic-amide hydro-lyase (nitrile-forming); 3-cyanopyridine hydratase; NHase; L-NHase; H-NHase; acrylonitrile hydratase; aliphatic nitrile hydratase; nitrile hydro-lyase
Class: Lyases > Carbon-oxygen lyases > Hydro-lyases

Reactions measured:
- Aliphatic amide <-> H2O + Nitrile
- Monocarboxylic acid amide <-> H2O + Nitrile
- Indole-3-acetamide <-> H2O + 3-Indoleacetonitrile
- Acrylamide <-> H2O + Acrylonitrile
- H2O + Benzonitrile <-> Benzamide
- H2O + Methacrylonitrile <-> Methacrylamide